Pathway figure: Osteosarcoma cell proliferation is regulated by lncRNAs, including H19, MALAT1, ANCR, and PACER
Paper: Long noncoding RNAs in the progression, metastasis, and prognosis of osteosarcoma. Zuozhang Yang, et al. Cell Death Dis. 2016 Sep;7(9):e2389. PMC5059871, Figure 2
Possible Homo sapiens genes, matched automatically to the figure's text: PCNA, ANCR, CDK2, RHOA, CDK4, H19

Caption: Osteosarcoma cell proliferation is regulated by lncRNAs, including H19, MALAT1, ANCR, and PACER. These osteosarcoma-related lncRNAs are involved in the PI3K/Akt signaling pathway, NF-κB signaling pathway, and Hh/Yap1 signaling pathway
